SSA1 (SGD:S000000004)
Organism: Saccharomyces cerevisiae S288C
Type: Gene Ontology causal activity model

Annotated activities:
- SSA1 has ATP hydrolysis activity [direct assay: PMID 18706386, PMID 7737974]
- SSA1 acts in proteasome-mediated ubiquitin-dependent protein catabolic process [genetic interaction, mutant phenotype: PMID 27178214]
- SSA1 acts in protein polyubiquitination [direct assay: PMID 20462952]
- SSA1 acts in cytoplasmic translation [mutant phenotype: PMID 11279042]
- SSA1 acts in SRP-dependent cotranslational protein targeting to membrane, translocation [direct assay: PMID 8754838]
- SSA1 acts in protein folding [direct assay: PMID 8947547]
- SSA1 acts in mitochondrial protein import pathway (input ATP2) [mutant phenotype: PMID 8754838]
- SSA1 acts in clathrin coat disassembly [direct assay: PMID 23913685]
- SSA1 acts in mitochondria-associated ubiquitin-dependent protein catabolic process [mutant phenotype: PMID 32118579]
- SSA1 acts in cytoplasmic stress granule disassembly (part of cellular response to heat) [direct assay: PMID 24291094]
- SSA1 acts in protein import into nucleus [direct assay, genetic interaction: PMID 10347213]
- SSA1 acts in protein refolding [direct assay: PMID 18706386, PMID 9674429]
- SSA1 has protein folding chaperone [direct assay: PMID 9789005]
- SSA1 has tRNA binding [direct assay: PMID 25853343]
Other statements:
- SSA1 (located in cytoplasm) [direct assay: PMID 8755907]
- SSA1 (located in cytoplasm) [high throughput direct assay: PMID 11914276]
- SSA1 (located in cytosol) [high throughput direct assay: PMID 26928762]
- SSA1 (located in fungal-type cell wall) [direct assay: PMID 8755907]
- SSA1 (located in fungal-type vacuole membrane) [direct assay: PMID 10745074]
- SSA1 (located in nucleus) [direct assay: PMID 10347213]
- SSA1 (located in nucleus) [high throughput direct assay: PMID 11914276]
- SSA1 (located in plasma membrane) [high throughput direct assay: PMID 16622836]